Reaction: (8Z,11Z,14Z)-eicosatrienoyl-CoA (MNXM1104037) + a glycerolipid (MNXM55310) = an (8Z,11Z,14Z)-icosatrienoyl-containing glycerolipid (MNXM146020) + CoA (MNXM727276)
Not balanced or not checked.
Compounds:
- (8Z,11Z,14Z)-eicosatrienoyl-CoA (MNXM1104037; chebi:74264), C41H64N7O17P3S, charge -4, SMILES CCCCC/C=C\C/C=C\C/C=C\CCCCCCC(=O)SCCNC(=O)CCNC(=O)[C@H](O)C(C)(C)COP(=O)([O-])OP(=O)([O-])OC[C@H]1O[C@@H](N2C=NC3=C2N=CN=C3N)[C@H](O)[C@@H]1OP(=O)([O-])[O-]
- a glycerolipid (MNXM55310; metacycM:Glycerolipids), H4*, charge 0, SMILES [H][*]([H])([H])[H]
- an (8Z,11Z,14Z)-icosatrienoyl-containing glycerolipid (MNXM146020; chebi:90076), C20H33O*, charge 0, SMILES [*]C(=O)CCCCCC/C=C\C/C=C\C/C=C\CCCCC
- CoA (MNXM727276; chebi:57287), C21H32N7O16P3S, charge -4, SMILES CC(C)(COP(=O)([O-])OP(=O)([O-])OC[C@H]1O[C@@H](N2C=NC3=C2N=CN=C3N)[C@H](O)[C@@H]1OP(=O)([O-])[O-])[C@@H](O)C(=O)NCCC(=O)NCCS

The same reaction in each source database:
- MetaCyc: dihomo gamma-linolenoyl-CoA + a glycerolipid => a [glycerolipid]-di-homo-gamma-linolenate + coenzyme A

Names: 1-acylglycerophosphocholine O-acyltransferase
EC numbers: 2.3.1.23 (1-acylglycerophosphocholine O-acyltransferase)
Source identifiers: MetaCyc RXN-16044
MetaNetX MNXR119798
